Working model of CheY2 functions in B
Borrelia burgdorferi CheY2 Is Dispensable for Chemotaxis or Motility but Crucial for the Infectious Life Cycle of the Spirochete. Hui Xu, et al. Infect Immun. 2017 Jan;85(1):e00264-16. PMC5203640, F5

Working model of CheY2 functions in B. burgdorferi enzootic cycle. A simplistic chemotaxis signaling pathway of B. burgdorferi is depicted. Based on our findings, we propose that after phosphorylation by the histidine kinase CheA, CheY3-P binds to the flagellar switch proteins to alter bacterial swimming behavior. Consequently, cheY3-mediated chemotaxis is found to affect dissemination and viability of B. burgdorferi in mice and ticks (). Dephosphorylation of CheY3-P is mediated by CheX-CheD (). Our current data suggest that CheY2 does not affect motility or chemotaxis despite having all domains/conserved amino acid residues seen in a classical CheY protein (). Because the mice are not being infected or partially infected by needle inoculation or tick bite, we propose that CheY2, after being phosphorylated by CheA, acts as a virulence determinant in B. burgdorferi. Instead of controlling motility, this CheY2-P may act as a transcriptional or posttranscriptional regulator to modulate B. burgdorferi gene expression or a protein's function/activity. Alternatively, its elevated expression in fed ticks may alter the bacterial or host gene functions in order for the spirochete to transmit from the vector to the murine host. The function of cheY1 in the enzootic cycle is unknown. As described in the text, B. burgdorferi possesses five MCPs, three CheW and two CheA proteins.

Candidate Homo sapiens genes, from OCR of the figure and alias matching: CAPG, CD46, ATP8A2, WDTC1, CDK13, OVOL2, SLC4A11
